Pathway figure: Functional relevance of rapid transcriptional silencing in activated DCs
Paper: Extensive remodeling of DC function by rapid maturation-induced transcriptional silencing. Queralt Seguín-Estévez, et al. Nucleic Acids Res. 2014 Sep 2;42(15):9641-9655. PMC4150779, F7
Candidate Homo sapiens genes, from OCR of the figure and alias matching: MYD88, SYK, IRAK4, IRAK1, NLRP3, CARD9, MALT1, TRAF6, BCL10, LTA4H, LTB, LTA, MT-CO1
Candidate Mus musculus genes, from OCR of the figure and alias matching: ag, Myd88, Syk, Irak4, Irak1, Nlrp3, Card9, Malt1, Traf6, Bcl10, Lta4h, Ltb, Lta, mt-Co1

Caption: Functional relevance of rapid transcriptional silencing in activated DCs. (A) Schematic summary of signal-transduction pathways and functional consequences triggered by TLR-engagement in DCs: our results define a novel primary silencing pathway that is distinct from known gene induction mechanisms and modulates key processes during DC maturation. The silencing mechanism affects the expression of pivotal proteins (red boxes) implicated in: (B) TLR signaling (MKK6), (C) CLR signaling (SYK), (D) PI3K-Akt signaling (PI3K) and (E) icosanoid biosynthesis (LTA4H, 15-LOX, COX1).
